Lindera root (JP18)
KEGG drug D06696

Properties
- Source: Lindera strychnifolia
- Component: Laurolitsine, Linderane, Linderene, Linderol, Lindenenone, Linderalactone, Dicentrine, Linderene acetate, Chamazulene, Linderazulene, Lindestrene, Isogermafurene, Linderic acid

Efficacy
- Intestinal regulator

Classification
- Therapeutic category of drugs in Japan > 5  Crude drugs and Chinese medicine formulations > 51  Crude drugs > 510  Crude drugs > 5100  Crude drugs
- Classification of Japanese OTC drugs > Herbal preparations (not belonging to other categories) > 80 Herbal preparations (not belonging to other categories)
- Risk category of Japanese OTC drugs > Second-class OTC drugs > Crude drugs > Lindera root
- Risk category of Japanese OTC drugs > Third-class OTC drugs > Crude drugs > Lindera root
- Traditional Chinese Medicine in Japan > Crude drugs > Drugs for Qi > Drugs for regulating Qi
- Crude drugs > Other flowering plants > Lauraceae (laurel family)
- Drugs listed in the Japanese Pharmacopoeia > Crude drugs

Comment
- Lauraceae (laurel family) Lindera root
- Major component: Linderol
- Therapeutic category: 5100
- Product: D06696<JP>

Cross-references
- PubChem: 47208347
